Regulon: L20_leader regulon
Species: Clostridium sp. SS2/1
Database: RegPrecise 3
Biological process: Ribosome biogenesis
Regulator family: RF00558
Regulog: L20_leader - Clostridiaceae
Regulator type: RNA regulatory element
Size: 3 genes in 1 operons
Method: comparative genomics reconstruction; positions are relative to the first gene's start codon

Regulated operons:
Operon infC-rpmI-rplT
  Element: CAACAAAGAAGAGTA... at -92 (score 29.6)
  infC (CLOSS21_02197): Translation initiation factor 3
  rpmI (CLOSS21_02198): LSU ribosomal protein L35p
  rplT (CLOSS21_02199): LSU ribosomal protein L20p
